A KEGG ortholog group

Functional classification
* KEGG Orthology (KO) > Not Included in Pathway or Brite > Unclassified: metabolism > Cofactor metabolism

This ortholog is heme d1 biosynthesis protein.
KEGG ortholog K24868
Symbol: nirJ

Genes in model organisms
* Pseudomonas aeruginosa PAO1: nirJ

Cross-references
* COG: COG0535

References
* Kawasaki S et al. Gene cluster for dissimilatory nitrite reductase (nir) from Pseudomonas aeruginosa: sequencing and identification of a locus for heme d1 biosynthesis. J Bacteriol 179:235-42 (1997) PMID:8982003
* Boss L et al. The Radical SAM enzyme NirJ catalyzes the removal of two propionate side chains during heme d1 biosynthesis. FEBS J 284:4314-4327 (2017) PMID:29076625
